cephalosporin C biosynthesis

1 reaction in ModelSEED biochemistry, ordered through shared intermediates.

1. acetyl-CoA:deacetylcephalosporin-C O-acetyltransferase (rxn02198): CoA + Cephalosporin C <=> Acetyl-CoA + Deacetylcephalosporin C. EC 2.3.1.175; dG'0 -0.1 +/- 0.6 kcal/mol (eQuilibrator)

Classes: Antibiotic Biosynthesis; Secondary Metabolite Biosynthesis

Contained in: superpathway of penicillin, cephalosporin and cephamycin biosynthesis